A compound

[Properties]
  Formula: C18H33ClN2O5S. HCl
  Exact mass: 460.1565
  Mol weight: 461.44

Name of this compound: Clindamycin hydrochloride
KEGG compound C13684

[Comment]
  Same as: D02132

[Cross-references]
  CAS: 21462-39-5
  PubChem: 586275
  ChEBI: 176915 3745
  NIKKAJI: J388.860F
